Drug group: Tenofovir
KEGG drug group DG01223

[Class]
Antiviral
DG01890  Nucleoside reverse transcriptase inhibitor (NRTI)
DG03107  Anti-HIV agent
DG01656  HIV reverse transcriptase inhibitor

[Members]
D06074  Tenofovir (USAN)
D01982  Tenofovir disoproxil fumarate (JAN/USAN)  <JP/US>
D10834  Tenofovir disoproxil phosphate
D11391  Tenofovir disoproxil maleate
D10428  Tenofovir alafenamide (USAN/INN)
D10605  Tenofovir alafenamide fumarate (JAN/USAN)  <JP/US>
D13304  Tenofovir alafenamide monofumarate (USAN)

[Comment]
ATC code: J05AF07 J05AF13
